A logical model


Species
- VegfR1/Vegfa_complex: symbol csa252; levels 0-1
- RELA/NFKB1_complex_M2 macrophage: cytoplasm: symbol csa221; levels 0-1
- GNB/GNG/GNAI3_complex: symbol csa266; levels 0-1; fixed
- IKK_complex: symbol csa219; levels 0-1
- CTNNB1/TCF/LEF_complex: symbol csa261; levels 0-1
- NFKB1/TPL2_complex: symbol csa222; levels 0-1; fixed
- NFKBIA/RELA/NFKB1_complex: symbol csa217; levels 0-1; fixed
- CSF1R/CSF1_complex: symbol csa248; levels 0-1
- IL4/IL4Ra_complex: symbol csa253; levels 0-1
- CXCR1/IL8_complex: symbol csa264; levels 0-1
- PRL/PRLR_complex: symbol csa381; levels 0-1
- immune complex_complex: symbol csa216; levels 0-1; fixed
- C5a/C5aR1_complex: symbol csa228; levels 0-1
- RXRa/NUR77_complex: symbol csa232; levels 0-1
- SMAD2/SARA_complex: symbol csa233; levels 0-1; fixed
- p300/SP1_complex: symbol csa238; levels 0-1
- smad4/smad1_complex: symbol csa328; levels 0-1
- SMAD2/SMAD4_complex: symbol csa237; levels 0-1
- STAT3/STAT3_complex: symbol csa243; levels 0-1
- RBL1/E2F4/DP1_complex: symbol csa235; levels 0-1
- NRP1/PLXNA1/sema3A_complex: symbol csa288; levels 0-1; fixed
- IL23R/IL12RB1_complex: symbol csa244; levels 0-1; fixed
- CSFR1R/IL34_complex: symbol csa268; levels 0-1
- IL11Ra/IL6ST/IL11_complex: symbol csa311; levels 0-1; fixed
- VegfR1/vegfb_complex: symbol csa251; levels 0-1
- LIFR/IL6ST/CTF1_complex: symbol csa308; levels 0-1; fixed
- IKK1/IKK2_complex: symbol csa284; levels 0-1
- VegfR2/vegfc/nrp2_complex: symbol csa250; levels 0-1
- vegfc/vegfr3_complex: symbol csa292; levels 0-1
- GSK3b/APC/AXIN1/CTNNB1/CK1A_complex: symbol csa259; levels 0-1; fixed
- RELA/NFKB1_complex_M2 macrophage:nucleus: symbol csa220; levels 0-1
- NLRP3 INFLAMMASOME_complex: symbol csa262; levels 0-1
- CCL21/CCR7_complex: symbol csa274; levels 0-1
- immune complex/CD16a_complex: symbol csa226; levels 0-1
- GNB/GNG_complex: symbol csa265; levels 0-1
- CXCL13/ACKR4_complex: symbol csa277; levels 0-1
- GSK3b/APC/AXIN1/CK1A_complex: symbol csa260; levels 0-1
- EFNB1/EPHB1_complex: symbol csa249; levels 0-1; fixed
- ARI/ARII/bmp6_complex: symbol csa326; levels 0-1; fixed
- RELA/NFKB1/NFKBIE_complex: symbol csa286; levels 0-1; fixed
- GAS6/MERTK_complex: symbol csa380; levels 0-1
- immune complex/CD32b_complex: symbol csa229; levels 0-1
- IL10R1/IL10R2_complex: symbol csa240; levels 0-1; fixed
- FASL/FAS_complex: symbol csa263; levels 0-1
- CD40LG/ITGB1/ITGA1_complex: symbol csa457; levels 0-1; fixed
- IL23R/IL12RB1/IL23_complex: symbol csa246; levels 0-1
- IL17Ra/IL17Rc/IL17F_complex: symbol csa317; levels 0-1; fixed
- TGFBR1/TGFBR2_complex: symbol csa224; levels 0-1; fixed
- immune complex/CD64_complex: symbol csa225; levels 0-1
- HLA-B/LILRB1_complex: symbol csa395; levels 0-1; fixed
- ITGB1/ITGA1_complex: symbol csa295; levels 0-1; fixed
- IL10R1/IL10R2/IL10_complex: symbol csa241; levels 0-1
- STAT6/STAT6_complex: symbol csa256; levels 0-1
- TGFBR1/TGFBR2/TGFB1_complex: symbol csa223; levels 0-1
- GAL/GALR2_complex: symbol csa387; levels 0-1
- GNA12/GNA13_complex: symbol csa389; levels 0-1
- immune complex/CD32a_complex: symbol csa227; levels 0-1
- PLXNB2/MET_complex: symbol csa397; levels 0-1; fixed
- SEMA4/PLXNB2/MET_complex: symbol csa398; levels 0-1
- FZD5/LRP5/wnt5a_complex: symbol csa258; levels 0-1; fixed
- ITGB1/ITGA1/col4a_complex: symbol csa296; levels 0-1
- JAK1/TYK2_complex: symbol csa459; levels 0-1
- WNT5B/FZD1/LRP5_complex: symbol csa400; levels 0-1; fixed
- p38 MAP KINASE_phosphorylated_M2 macrophage:nucleus: symbol sa1962; levels 0-1
- MK2_phosphorylated: symbol sa1964; levels 0-1; fixed
- MKK3_phosphorylated: symbol sa1966; levels 0-1
- CREB1_phosphorylated: symbol sa1969; levels 0-1; hgnc 2345; GeneID 1385; hgnc CREB1; Ensembl ENSG00000118260; refseq NM_134442; UniProt P16220 CREB1
- IL15: symbol sa1970; levels 0-1
- c5a: symbol sa1971; levels 0-1; fixed
- NFKBIA_phosphorylated: symbol sa1972; levels 0-1
- p38 MAP KINASE_phosphorylated_M2 macrophage: cytoplasm: symbol sa1973; levels 0-1
- MEKK1: symbol sa1976; levels 0-1; fixed
- TPL2: symbol sa1977; levels 0-1
- NFKB1: symbol sa1978; levels 0-1
- MEK1_phosphorylated: symbol sa1980; levels 0-1
- MEK2_phosphorylated: symbol sa1982; levels 0-1
- ERK1_phosphorylated_M2 macrophage: cytoplasm: symbol sa1985; levels 0-1
- MKK6_phosphorylated: symbol sa1987; levels 0-1
- MKK4_phosphorylated: symbol sa1989; levels 0-1
- MKK7_phosphorylated: symbol sa1991; levels 0-1
- JNK1_phosphorylated_M2 macrophage: cytoplasm: symbol sa1993; levels 0-1
- JNK1_phosphorylated_M2 macrophage:nucleus: symbol sa1994; levels 0-1
- CSF2_rna: symbol sa1996; levels 0-1
- Bcl2_rna: symbol sa2005; levels 0-1
- XIAP: symbol sa2010; levels 0-1
- COX2_rna: symbol sa2015; levels 0-1
- TNFAIP3_rna: symbol sa2018; levels 0-1
- PI3K: symbol sa2022; levels 0-1
- AKT1_phosphorylated: symbol sa2024; levels 0-1
- CASP9: symbol sa2026; levels 0-1
- AKT1: symbol sa2029; levels 0-1
- RAF1: symbol sa2031; levels 0-1
- IRF7: symbol sa2034; levels 0-1
- OPN: symbol sa2035; levels 0-1; fixed
- ERK1_phosphorylated_M2 macrophage:nucleus: symbol sa2036; levels 0-1
- MSK1_phosphorylated: symbol sa2038; levels 0-1
- cFLIP: symbol sa2039; levels 0-1
- ITCH_phosphorylated: symbol sa2041; levels 0-1
- C/EBPb_phosphorylated: symbol sa2043; levels 0-1
- ASK1: symbol sa2045; levels 0-1
- Prkcd: symbol sa2046; levels 0-1
- NFAT5_phosphorylated: symbol sa2047; levels 0-1; UniProt O94916 NFAT5; hgnc 7774; hgnc NFAT5; Ensembl ENSG00000102908; GeneID 10725; refseq NM_138714
- JAG1: symbol sa2054; levels 0-1
- BCL3_rna: symbol sa2056; levels 0-1
- MMP9: symbol sa2060; levels 0-1; Ensembl ENSG00000100985; GeneID 4318; UniProt P14780 MMP9; hgnc MMP9; EC 3.4.24.35; refseq NM_004994; hgnc 7176
- MMP14: symbol sa2065; levels 0-1
- Vegfc_M2 macrophage: extracellular space: symbol sa2068; levels 0-1
- CD32a: symbol sa2072; levels 0-1
- Syk_phosphorylated: symbol sa2074; levels 0-1
- HCK: symbol sa2076; levels 0-1; fixed
- GAB2_phosphorylated: symbol sa2078; levels 0-1; GeneID 9846; UniProt Q9UQC2 GAB2; refseq NM_080491; Ensembl ENSG00000033327; hgnc 14458; hgnc GAB2
- PLCG2: symbol sa2080; levels 0-1
- PIP2_simple_molecule: symbol sa2081; levels 0-1; fixed
- DAG_simple_molecule: symbol sa2082; levels 0-1
- IP3_simple_molecule: symbol sa2083; levels 0-1
- PRKCD: symbol sa2085; levels 0-1
- SHIP1: symbol sa2088; levels 0-1
- BCL2_M2 macrophage:mitochondrion membrane: symbol sa2089; levels 0-1
- BCL2_M2 macrophage:mitochondrion membrane_active: symbol sa2090; levels 0-1
- BAD: symbol sa2091; levels 0-1; fixed
- CASP3: symbol sa2094; levels 0-1
- CASP7: symbol sa2096; levels 0-1
- TRAF1_rna: symbol sa2098; levels 0-1
- MMP3: symbol sa2103; levels 0-1; refseq NM_002422; hgnc MMP3; GeneID 4314; hgnc 7173; Ensembl ENSG00000149968; EC 3.4.24.17; UniProt P08254 MMP3
- CCL20: symbol sa2106; levels 0-1
- CSF1_M2 macrophage: extracellular space: symbol sa2111; levels 0-1
- BAX: symbol sa2113; levels 0-1
- apoptosis_M2_macrophage_phenotype: symbol sa2114; levels 0-1
- angiogenesis_signal_phenotype: symbol sa2115; levels 0-1
- inflammation_signal_phenotype: symbol sa2119; levels 0-1
- Matrix degradation_signal_phenotype: symbol sa2120; levels 0-1
- T cells activation_signal_phenotype: symbol sa2121; levels 0-1
- proliferation/survival_M2_macrophage_phenotype: symbol sa2122; levels 0-1
- MDM2_phosphorylated: symbol sa2126; levels 0-1
- p53_phosphorylated_M2 macrophage: cytoplasm: symbol sa2127; levels 0-1
- BCL2L1: symbol sa2129; levels 0-1
- Mcl1_rna: symbol sa2132; levels 0-1
- FOXO1: symbol sa2135; levels 0-1
- Bim: symbol sa2139; levels 0-1
- c-Myc_rna: symbol sa2142; levels 0-1
- TGFB1_M2 macrophage: extracellular space: symbol sa2143; levels 0-1
- DAXX: symbol sa2145; levels 0-1
- SMAD2_phosphorylated: symbol sa2146; levels 0-1
- SARA: symbol sa2147; levels 0-1
- SMAD4: symbol sa2148; levels 0-1; fixed
- p15_rna: symbol sa2151; levels 0-1
- IL10_M2 macrophage: extracellular space: symbol sa2157; levels 0-1
- STAT3: symbol sa2159; levels 0-1
- IL23_M2 macrophage: extracellular space: symbol sa2161; levels 0-1
- Sirt1: symbol sa2162; levels 0-1; fixed
- klf4: symbol sa2166; levels 0-1
- PPARg_rna: symbol sa2170; levels 0-1
- CASP8: symbol sa2174; levels 0-1
- p53: symbol sa2179; levels 0-1
- cFLIP_ubiquitinated: symbol sa2180; levels 0-1
- IL6_rna: symbol sa2191; levels 0-1
- IFNa_rna: symbol sa2195; levels 0-1
- IFNb_rna: symbol sa2198; levels 0-1
- IL12_rna: symbol sa2214; levels 0-1
- Shc_phosphorylated: symbol sa2218; levels 0-1
- Grb2: symbol sa2220; levels 0-1
- SOS1: symbol sa2222; levels 0-1
- HRAS: symbol sa2223; levels 0-1
- IL4: symbol sa2228; levels 0-1
- CD32b_rna: symbol sa2233; levels 0-1
- CSF1R: symbol sa2235; levels 0-1; fixed
- cMyc: symbol sa2236; levels 0-1
- cMyc_phosphorylated: symbol sa2238; levels 0-1
- EPHB1: symbol sa2244; levels 0-1; fixed
- VEGFa_M2 macrophage: extracellular space: symbol sa2245; levels 0-1
- Vegfb_M2 macrophage: extracellular space: symbol sa2246; levels 0-1
- Vegfa_rna: symbol sa2248; levels 0-1
- VegfR1: symbol sa2254; levels 0-1; fixed
- IL4R: symbol sa2255; levels 0-1
- STAT6: symbol sa2257; levels 0-1
- TAK1_phosphorylated: symbol sa2263; levels 0-1
- Dvl1: symbol sa2266; levels 0-1
- Rac1: symbol sa2267; levels 0-1
- CTNNB1: symbol sa2270; levels 0-1; hgnc 2514; refseq NM_001098210; GeneID 1499; Ensembl ENSG00000168036; UniProt P35222 CTNNB1; hgnc CTNNB1
- TCF/LEF: symbol sa2271; levels 0-1
- NLK_phosphorylated: symbol sa2273; levels 0-1
- FN1: symbol sa2279; levels 0-1; UniProt P02751 FN1
- NLRP3: symbol sa2283; levels 0-1
- Casp1: symbol sa2284; levels 0-1; fixed
- ASC: symbol sa2285; levels 0-1; fixed
- IL18_M2 macrophage: cytoplasm: symbol sa2286; levels 0-1
- IL18_M2 macrophage: cytoplasm_active: symbol sa2287; levels 0-1
- IL1B: symbol sa2289; levels 0-1
- FAS: symbol sa2291; levels 0-1
- FADD: symbol sa2292; levels 0-1
- IL8_M2 macrophage: extracellular space: symbol sa2296; levels 0-1
- GNAI3: symbol sa2299; levels 0-1
- Src: symbol sa2300; levels 0-1
- HBGEF: symbol sa2304; levels 0-1; fixed
- Vegfc_M2 macrophage: secreted components: symbol sa2435; levels 0-1
- IL23_M2 macrophage: secreted components: symbol sa2436; levels 0-1
- IL10_M2 macrophage: secreted components: symbol sa2437; levels 0-1
- FASL_M2 macrophage: secreted components: symbol sa2439; levels 0-1
- CSF1_M2 macrophage: secreted components: symbol sa2441; levels 0-1
- IL8_M2 macrophage: secreted components: symbol sa2442; levels 0-1
- VEGFa_M2 macrophage: secreted components: symbol sa2443; levels 0-1
- Vegfb_M2 macrophage: secreted components: symbol sa2444; levels 0-1
- IL34: symbol sa2479; levels 0-1; fixed
- CCl21: symbol sa2502; levels 0-1; fixed
- ARRB2: symbol sa2518; levels 0-1
- CD84: symbol sa2534; levels 0-1
- NFKBIE: symbol sa2571; levels 0-1
- IKK2_phosphorylated: symbol sa2572; levels 0-1
- PRKCQ: symbol sa2573; levels 0-1
- SH2D1A: symbol sa2574; levels 0-1; fixed
- IKK1_phosphorylated: symbol sa2577; levels 0-1; fixed
- col4a4: symbol sa2630; levels 0-1; fixed
- col4a3: symbol sa2658; levels 0-1; fixed
- smad1_phosphorylated: symbol sa2781; levels 0-1
- CCL18: symbol sa2802; levels 0-1; fixed
- sema7a: symbol sa2885; levels 0-1
- CD40LG: symbol sa3122; levels 0-1; fixed
- EDA: symbol sa3136; levels 0-1
- PDGFC: symbol sa3146; levels 0-1
- SEMA4A_M2 macrophage: secreted components: symbol sa3155; levels 0-1
- TGFB1_M2 macrophage: secreted components: symbol sa3184; levels 0-1; fixed
- GAS6: symbol sa3229; levels 0-1; fixed
- PRL: symbol sa3235; levels 0-1; fixed
- gal: symbol sa3267; levels 0-1; fixed
- RHOA: symbol sa3270; levels 0-1
- LILRB1: symbol sa3298; levels 0-1; fixed
- PTPN6: symbol sa3301; levels 0-1
- SYK: symbol sa3303; levels 0-1
- PIK3AP1_phosphorylated: symbol sa3305; levels 0-1
- SEMA4D: symbol sa3319; levels 0-1; fixed
- ARHGEF12: symbol sa3326; levels 0-1
- CXCL16: symbol sa3641; levels 0-1
- HLA-DP/DQ/DR: symbol sa3651; levels 0-1; fixed
- MIF: symbol sa3666; levels 0-1
- col4a5: symbol sa3713; levels 0-1; fixed
- CXCL13: symbol sa3715; levels 0-1; fixed
- SEMA4A_M2 macrophage: extracellular space: symbol sa3719; levels 0-1
- ICOSLG: symbol sa3723; levels 0-1
- CD86: symbol sa3787; levels 0-1
- JAK2: symbol sa3788; levels 0-1
- JAK1: symbol sa3790; levels 0-1
- PTK2: symbol sa3795; levels 0-1
- TRAF3IP2_phosphorylated: symbol sa3796; levels 0-1
- TRAF6_ubiquitinated: symbol sa3798; levels 0-1
- proliferation/survival_signal_phenotype: symbol sa3800; levels 0-1
- apoptosis_signal_phenotype: symbol sa3801; levels 0-1
- Cell chemotaxis/migration_signal_phenotype: symbol sa3802; levels 0-1
- FASL_M2 macrophage: extracellular space: symbol sa3803; levels 0-1
- DUSP1: symbol sa3806; levels 0-1; fixed
- SMAD7: symbol sa3807; levels 0-1; fixed
- p53_phosphorylated_M2 macrophage:nucleus: symbol sa3808; levels 0-1
- mcl1: symbol sa3809; levels 0-1
- CYLD: symbol sa3810; levels 0-1; fixed
- GSK3B: symbol sa3812; levels 0-1

Logical rules
- VegfR1/Vegfa_complex: level 1 if sa2245 = 1 and sa2254 = 1; otherwise 0
   inputs: VEGFa_M2 macrophage: extracellular space (activates), VegfR1 (activates)
   PMID 19707198
- RELA/NFKB1_complex_M2 macrophage: cytoplasm: level 1 if (csa219 = 1 or sa2074 = 1) and csa217 = 1 or csa286 = 1 and csa284 = 1; otherwise 0
   inputs: NFKBIA/RELA/NFKB1_complex (activates), IKK_complex (activates), Syk_phosphorylated (activates), RELA/NFKB1/NFKBIE_complex (activates), IKK1/IKK2_complex (activates)
   PMID 16301742, PMID 12692549, PMID 27014261, PMID 17804627
   Reference hsa04620+4790
- IKK_complex: level 1 if sa2024 = 1 or sa2263 = 1 or sa3798 = 1; otherwise 0
   inputs: AKT1_phosphorylated (activates), TAK1_phosphorylated (activates), TRAF6_ubiquitinated (activates)
   PMID 10837071, PMID 9689078, PMID 18292232, PMID 10795740, PMID 19609947, PMID 22641218
   Reference hsa04620+6885 Reference hsa04151+207 Reference hsa04668+6885
- CTNNB1/TCF/LEF_complex: level 1 if sa2271 = 1 and sa2270 = 1; otherwise 0
   inputs: TCF/LEF (activates), CTNNB1 (activates)
   PMID 22156527
- CSF1R/CSF1_complex: level 1 if sa2235 = 1 and sa2111 = 1; otherwise 0
   inputs: CSF1R (activates), CSF1_M2 macrophage: extracellular space (activates)
   Reference hsa04060+1436
- IL4/IL4Ra_complex: level 1 if sa2228 = 1 and sa2255 = 1; otherwise 0
   inputs: IL4 (activates), IL4R (activates)
   Reference hsa04060+3566
- CXCR1/IL8_complex: level 1 if sa2296 = 1; otherwise 0
   inputs: IL8_M2 macrophage: extracellular space (activates)
   Reference hsa04060+3576
- PRL/PRLR_complex: level 1 if sa3235 = 1; otherwise 0
   inputs: PRL (activates)
- C5a/C5aR1_complex: level 1 if sa1971 = 1; otherwise 0
   inputs: c5a (activates)
- RXRa/NUR77_complex: level 1 if sa2024 = 0; otherwise 0
   inputs: AKT1_phosphorylated (inhibits)
   Reference hsa04151+207
- p300/SP1_complex: level 1 if csa237 = 1; otherwise 0
   inputs: SMAD2/SMAD4_complex (activates)
   Reference hsa04350+6667
- smad4/smad1_complex: level 1 if sa2781 = 1 and sa2148 = 1; otherwise 0
   inputs: smad1_phosphorylated (activates), SMAD4 (activates)
   Reference hsa04350+4089
- SMAD2/SMAD4_complex: level 1 if sa2146 = 1 and sa2148 = 1; otherwise 0
   inputs: SMAD2_phosphorylated (activates), SMAD4 (activates)
   Reference hsa04350+4089
- STAT3/STAT3_complex: level 1 if sa2159 = 1; otherwise 0
   inputs: STAT3 (activates)
   PMID 27734410
- RBL1/E2F4/DP1_complex: level 1 if csa237 = 1; otherwise 0
   inputs: SMAD2/SMAD4_complex (activates)
   Reference hsa04350+5933
- CSFR1R/IL34_complex: level 1 if sa2479 = 1 and sa2235 = 1; otherwise 0
   inputs: IL34 (activates), CSF1R (activates)
   Reference hsa04060+146433
- VegfR1/vegfb_complex: level 1 if sa2246 = 1 and sa2254 = 1; otherwise 0
   inputs: Vegfb_M2 macrophage: extracellular space (activates), VegfR1 (activates)
   PMID 15664381
- IKK1/IKK2_complex: level 1 if sa2577 = 1 and sa2572 = 1; otherwise 0
   inputs: IKK1_phosphorylated (activates), IKK2_phosphorylated (activates)
- VegfR2/vegfc/nrp2_complex: level 1 if sa2068 = 1; otherwise 0
   inputs: Vegfc_M2 macrophage: extracellular space (activates)
   PMID 20705758, PMID 18394556
- vegfc/vegfr3_complex: level 1 if sa2068 = 1; otherwise 0
   inputs: Vegfc_M2 macrophage: extracellular space (activates)
   Reference hsa04010+2324
- RELA/NFKB1_complex_M2 macrophage:nucleus: level 1 if csa221 = 1 and sa2046 = 1 and sa2162 = 0; otherwise 0
   inputs: RELA/NFKB1_complex_M2 macrophage: cytoplasm (activates), Prkcd (activates), Sirt1 (inhibits)
   PMID 9824778, PMID 8630106
- NLRP3 INFLAMMASOME_complex: level 1 if sa2283 = 1 and sa2284 = 1 and sa2285 = 1; otherwise 0
   inputs: NLRP3 (activates), Casp1 (activates), ASC (activates)
   PMID 31036962
- CCL21/CCR7_complex: level 1 if sa2502 = 1; otherwise 0
   inputs: CCl21 (activates)
   Reference hsa04062+1236
- immune complex/CD16a_complex: level 1 if csa216 = 1 and csa228 = 1; otherwise 0
   inputs: immune complex_complex (activates), C5a/C5aR1_complex (activates)
   PMID 31057544, PMID 12488432
- GNB/GNG_complex: level 1 if (csa264 = 1 or csa274 = 1) and csa266 = 1; otherwise 0
   inputs: GNB/GNG/GNAI3_complex (activates), CXCR1/IL8_complex (activates), CCL21/CCR7_complex (activates)
   Reference hsa04062+1230
- CXCL13/ACKR4_complex: level 1 if sa3715 = 1; otherwise 0
   inputs: CXCL13 (activates)
- GSK3b/APC/AXIN1/CK1A_complex: level 1 if csa259 = 1 and sa2266 = 1; otherwise 0
   inputs: GSK3b/APC/AXIN1/CTNNB1/CK1A_complex (activates), Dvl1 (activates)
   Reference hsa04310+1855
- GAS6/MERTK_complex: level 1 if sa3229 = 1; otherwise 0
   inputs: GAS6 (activates)
- immune complex/CD32b_complex: level 1 if csa216 = 1; otherwise 0
   inputs: immune complex_complex (activates)
- FASL/FAS_complex: level 1 if sa3803 = 1 and sa2291 = 1; otherwise 0
   inputs: FASL_M2 macrophage: extracellular space (activates), FAS (activates)
- IL23R/IL12RB1/IL23_complex: level 1 if csa244 = 1 and sa2161 = 1; otherwise 0
   inputs: IL23R/IL12RB1_complex (activates), IL23_M2 macrophage: extracellular space (activates)
   PMID 16622035
- immune complex/CD64_complex: level 1 if csa216 = 1 and csa228 = 1; otherwise 0
   inputs: immune complex_complex (activates), C5a/C5aR1_complex (activates)
   PMID 31057544, PMID 12488432
- IL10R1/IL10R2/IL10_complex: level 1 if csa240 = 1 and sa2157 = 1; otherwise 0
   inputs: IL10R1/IL10R2_complex (activates), IL10_M2 macrophage: extracellular space (activates)
   PMID 27734410
- STAT6/STAT6_complex: level 1 if sa2257 = 1; otherwise 0
   inputs: STAT6 (activates)
   PMID 20668749
- TGFBR1/TGFBR2/TGFB1_complex: level 1 if sa2143 = 1 and csa224 = 1; otherwise 0
   inputs: TGFB1_M2 macrophage: extracellular space (activates), TGFBR1/TGFBR2_complex (activates)
   Reference hsa04350+7040
- GAL/GALR2_complex: level 1 if sa3267 = 1; otherwise 0
   inputs: gal (activates)
   PMID 17604107
- GNA12/GNA13_complex: level 1 if csa387 = 1; otherwise 0
   inputs: GAL/GALR2_complex (activates)
   PMID 109805993
- immune complex/CD32a_complex: level 1 if csa216 = 1 and sa2072 = 1 and csa228 = 1; otherwise 0
   inputs: immune complex_complex (activates), CD32a (activates), C5a/C5aR1_complex (activates)
   PMID 31057544, PMID 12488432
- SEMA4/PLXNB2/MET_complex: level 1 if sa3319 = 1 and csa397 = 1 or sa3719 = 1 and csa397 = 1; otherwise 0
   inputs: SEMA4D (activates), PLXNB2/MET_complex (activates), SEMA4A_M2 macrophage: extracellular space (activates)
   Reference hsa04360+10507
- ITGB1/ITGA1/col4a_complex: level 1 if sa2630 = 1 and csa295 = 1 or sa3713 = 1 and csa295 = 1; otherwise 0
   inputs: col4a4 (activates), ITGB1/ITGA1_complex (activates), col4a5 (activates)
   Reference hsa04151+3688
- JAK1/TYK2_complex: level 1 if csa246 = 1 or csa241 = 1 or csa253 = 1; otherwise 0
   inputs: IL23R/IL12RB1/IL23_complex (activates), IL10R1/IL10R2/IL10_complex (activates), IL4/IL4Ra_complex (activates)
   PMID 16622035, PMID 27734410, PMID 7721895
- p38 MAP KINASE_phosphorylated_M2 macrophage:nucleus: level 1 if sa1973 = 1; otherwise 0
   inputs: p38 MAP KINASE_phosphorylated_M2 macrophage: cytoplasm (activates)
   PMID 18006472
- MKK3_phosphorylated: level 1 if sa2045 = 1; otherwise 0
   inputs: ASK1 (activates)
   PMID 11274345, PMID 31780630
   Reference hsa04620+5608
- CREB1_phosphorylated: level 1 if sa3812 = 0; otherwise 0
   inputs: GSK3B (inhibits)
   PMID 16150701, PMID 28593137
   Reference hsa04024+5594 Reference hsa04151+207 Reference hsa04668+8986
- IL15: level 1 if csa220 = 1 and sa1969 = 1 and sa2043 = 1; otherwise 0
   inputs: RELA/NFKB1_complex_M2 macrophage:nucleus (activates), CREB1_phosphorylated (activates), C/EBPb_phosphorylated (activates)
   PMID 12673201
   Reference hsa04668+3600
- NFKBIA_phosphorylated: level 1 if (csa219 = 1 or sa2074 = 1) and csa217 = 1; otherwise 0
   inputs: NFKBIA/RELA/NFKB1_complex (activates), IKK_complex (activates), Syk_phosphorylated (activates)
   PMID 16301742, PMID 12692549, PMID 27014261, PMID 17804627
   Reference hsa04620+4790
- p38 MAP KINASE_phosphorylated_M2 macrophage: cytoplasm: level 1 if (sa1966 = 1 or sa1987 = 1 or csa228 = 1) and sa3806 = 0; otherwise 0
   inputs: MKK3_phosphorylated (activates), MKK6_phosphorylated (activates), C5a/C5aR1_complex (activates), DUSP1 (inhibits)
   PMID 10811125, PMID 15313431, PMID 11585703, PMID 12893778
   Reference hsa04620+5606
- TPL2: level 1 if csa222 = 1 and csa219 = 1; otherwise 0
   inputs: NFKB1/TPL2_complex (activates), IKK_complex (activates)
   PMID 12667451
   Reference hsa04620+1326
- NFKB1: level 1 if csa222 = 1 and csa219 = 1; otherwise 0
   inputs: NFKB1/TPL2_complex (activates), IKK_complex (activates)
   PMID 12667451
   Reference hsa04620+1326
- MEK1_phosphorylated: level 1 if sa1977 = 1 or sa2031 = 1; otherwise 0
   inputs: TPL2 (activates), RAF1 (activates)
   Reference hsa04620+5604
- MEK2_phosphorylated: level 1 if sa1977 = 1 or sa2031 = 1; otherwise 0
   inputs: TPL2 (activates), RAF1 (activates)
   Reference hsa04620+5605 Reference hsa04151+5894
- ERK1_phosphorylated_M2 macrophage: cytoplasm: level 1 if sa1980 = 1 or sa1982 = 1 or csa228 = 1; otherwise 0
   inputs: MEK1_phosphorylated (activates), MEK2_phosphorylated (activates), C5a/C5aR1_complex (activates)
   PMID 15313431, PMID 10683440
   Reference hsa04620+5594
- MKK6_phosphorylated: level 1 if sa2045 = 1; otherwise 0
   inputs: ASK1 (activates)
   PMID 31780630
   Reference hsa04620+5608
- MKK4_phosphorylated: level 1 if sa2045 = 1 or sa1976 = 1; otherwise 0
   inputs: ASK1 (activates), MEKK1 (activates)
   PMID 19351724, PMID 12456688
   Reference hsa04620+6885
- MKK7_phosphorylated: level 1 if sa2045 = 1; otherwise 0
   inputs: ASK1 (activates)
   PMID 19351724
   Reference hsa04620+6885
- JNK1_phosphorylated_M2 macrophage: cytoplasm: level 1 if sa1991 = 1 or sa1989 = 1 or sa2045 = 1 or sa2267 = 1; otherwise 0
   inputs: MKK7_phosphorylated (activates), MKK4_phosphorylated (activates), ASK1 (activates), Rac1 (activates)
   PMID 12893778, PMID 19671746
   Reference hsa04620+5599 Reference hsa04210+4217
- JNK1_phosphorylated_M2 macrophage:nucleus: level 1 if sa1993 = 1; otherwise 0
   inputs: JNK1_phosphorylated_M2 macrophage: cytoplasm (activates)
- CSF2_rna: level 1 if csa220 = 1 and sa1969 = 1 and sa2043 = 1 and sa2047 = 1; otherwise 0
   inputs: RELA/NFKB1_complex_M2 macrophage:nucleus (activates), CREB1_phosphorylated (activates), C/EBPb_phosphorylated (activates), NFAT5_phosphorylated (activates)
   PMID 2406568, PMID 28396011
   Reference hsa04668+K05427 Reference hsa04668+1437
- Bcl2_rna: level 1 if csa220 = 1; otherwise 0
   inputs: RELA/NFKB1_complex_M2 macrophage:nucleus (activates)
   Reference hsa04064+596 Reference hsa04630+596
- XIAP: level 1 if csa220 = 1; otherwise 0
   inputs: RELA/NFKB1_complex_M2 macrophage:nucleus (activates)
   Reference hsa04064+331
- COX2_rna: level 1 if csa220 = 1 and sa2047 = 1; otherwise 0
   inputs: RELA/NFKB1_complex_M2 macrophage:nucleus (activates), NFAT5_phosphorylated (activates)
   PMID 22312110
   Reference hsa04064+5743
- TNFAIP3_rna: level 1 if csa220 = 1 and sa1969 = 1 and sa2043 = 1; otherwise 0
   inputs: RELA/NFKB1_complex_M2 macrophage:nucleus (activates), CREB1_phosphorylated (activates), C/EBPb_phosphorylated (activates)
   Reference hsa04064+7128 Reference hsa04668+K11859
- PI3K: level 1 if (sa2074 = 1 or csa228 = 1 or sa2078 = 1 or sa2223 = 1 or csa248 = 1 or csa251 = 1 or csa252 = 1 or csa250 = 1 or csa223 = 1 or sa2300 = 1 or csa265 = 1 or csa380 = 1 or sa3305 = 1 or csa457 = 1 or sa3795 = 1 or csa459 = 1 or sa3798 = 1) and sa2088 = 0 and sa3301 = 0; otherwise 0
   inputs: Syk_phosphorylated (activates), C5a/C5aR1_complex (activates), SHIP1 (inhibits), GAB2_phosphorylated (activates), HRAS (activates), CSF1R/CSF1_complex (activates), VegfR1/vegfb_complex (activates), VegfR1/Vegfa_complex (activates), VegfR2/vegfc/nrp2_complex (activates), TGFBR1/TGFBR2/TGFB1_complex (activates), Src (activates), GNB/GNG_complex (activates), GAS6/MERTK_complex (activates), PIK3AP1_phosphorylated (activates), CD40LG/ITGB1/ITGA1_complex (activates), PTK2 (activates), JAK1/TYK2_complex (activates), TRAF6_ubiquitinated (activates), PTPN6 (inhibits)
   PMID 29729098, PMID 27014261, PMID 29710512, PMID 20173116, PMID 11289110, PMID 31547193
   Reference hsa04620+5879 Reference hsa04666+6850 Reference hsa04666+9846 Reference hsa04666+3635 Reference hsa04151+3716 Reference hsa04151+3716

This is Zerrouk2023 - Large scale computational modeling of the M2 synovial macrophage in rheumatoid arthritis (SBML model, repository sybila/biodivine-boolean-models).

Publication: PMID 38272919

Created by CaSQ 1.3.0 (part 1 of 2)